Heme O biosynthesis in Prochlorococcus marinus (strain MIT 9303)

Class: Porphyrin-containing compound metabolism

Sub-pathway: heme O from protoheme
Step 1 of 1: Protoheme IX farnesyltransferase, gene ctaB (P9303_06451), UniProt A2C7D7, EC 2.5.1.141
  heme b + (2E,6E)-farnesyl diphosphate + H2O = Fe(II)-heme o + diphosphate [RHEA:28070]
  Location: Cell inner membrane; Multi-pass membrane protein
  Evidence for the pathway: by sequence model
